VAMP8 (Homo sapiens): relations recorded in Comparative Toxicogenomics Database
This database curates links between chemicals and genes. Its gene-to-gene pairs are inferred by rule, often only because both genes are linked to the same chemical, so the cited papers may not show a direct effect.

VAMP8 has its expression controlled by NOG [PMID 27188386].
VAMP8 is affected by (-)-epigallocatechin 3-gallate [PMID 22079256]; 2,3,7,8-tetrachlorodibenzodioxine [PMID 11007951, 20106945, 21632981, 33387578, 33956508]; 3-Nitrobenzanthrone [PMID 34036453]; 5-aza-2'-deoxycytidine [PMID 17145863]; FR900359 [PMID 37730182]; Lactic Acid [PMID 30851411]; Selenium [PMID 19244175]; aflatoxin B1 [PMID 27153756]; all-trans-retinoic acid [PMID 20488242, 21934132, 33167477]; aristolochic acid A [PMID 33212167]; benzene [PMID 20036648]; benzo[a]pyrene [PMID 20106945, 21632981, 22228805, 27901495, 34015484]; bexarotene [PMID 17178900]; bis(2-ethylhexyl) phthalate [PMID 31163220]; bisphenol A [PMID 21786754, 25181051, 30903817]; caffeine [PMID 35688186]; chloropicrin [PMID 26352163]; cisplatin [PMID 27392435]; clothianidin [PMID 31626844]; cobalt dichloride [PMID 19376846]; copper(II) sulfate [PMID 19549813]; cyclosporin A [PMID 20106945]; dicrotophos [PMID 28302478]; dorsomorphin [PMID 27188386]; entinostat [PMID 26272509, 27188386].
VAMP8 is affected by ethyl methanesulfonate [PMID 23649840]; formaldehyde [PMID 23649840]; ivermectin [PMID 32959892]; mercury dibromide [PMID 26272509, 27188386]; methyl methanesulfonate [PMID 23649840]; methylmercury chloride [PMID 23179753]; panobinostat [PMID 26272509, 27188386]; paracetamol [PMID 21420995, 29067470, 33387578]; phenobarbital [PMID 19159669]; phenylmercury acetate [PMID 26272509, 27188386]; potassium chromate [PMID 22079256]; silicon dioxide [PMID 25895662]; sodium arsenite [PMID 34032870]; trichostatin A [PMID 24935251, 26272509, 27188386]; valproic acid [PMID 23179753, 23527032, 24383497, 24935251, 26272509, 27188386 and 1 more]; vorinostat [PMID 26272509, 27188386].